Enzyme: Tyr-kinases
Species: Rattus norvegicus
Database: iPTMnet
Note: the organism is that of the substrates

Substrates (phosphorylation sites) (2):
- Sirpa (signal-regulatory protein alpha): Y477 (UniProt); Y501 (UniProt); PMID 9535915
- Fabp3 (fatty acid binding protein 3): Y20 (UniProt); PMID 8117746
